Organism: Aspergillus niger (strain ATCC MYA-4892 / CBS 513.88 / FGSC A1513)

Member: Beta-D-galactofuranosidase xynD, gene xynD, UniProt A2QVZ0, EC 3.2.1.-
  Location: Secreted
  Function: Glycoside hydrolase family 43 beta-D-galactofuranosidase involved in the degradation of beta-galactofuranoside (Galf)-containing glycans such as galactomannan or O-glycans (PubMed:36521309). Is not active on beta-1,5- or beta-1,6-linked beta-D-galactofuranose (Galf) residues (PubMed:36521309).
  Evidence for the pathway: experimental (PMID:36521309)

Pathway: Glycan degradation in Aspergillus niger (strain ATCC MYA-4892 / CBS 513.88 / FGSC A1513).
